OGDH: pathway-derived functional interactions
Reactome functional interaction network. Organism: Homo sapiens.

- OGDH acts on [catalysis, same complex] DLST.
- OGDH acts on [catalysis] GCSH.
- OGDH is functionally linked, without direction, to [same complex, shared input] CLPP, CLPX, LONP1.
- OGDH is functionally linked, without direction, to [same complex] DLD, KGD4.